Organism: Homo sapiens

Ligands in cell-cell communication lists:
- TPH1 (Tryptophan 5-hydroxylase 1): listed by CellTalkDB, HPMR (via LIANA), LIANA consensus, LRdb, NicheNet v1, NicheNet v2, OmniPath ligrecextra, iTALK; stimulation; PMID 32196115, 10953292
- DDC (Aromatic-L-amino-acid decarboxylase): listed by OmniPath ligrecextra, Pavlicev 2017
- Serotonin: listed by MEBOCOST, MetaLinksDB; metabolite receptor; metabolite activation; metabolite binding; score 985
- (-)-Morphine: listed by MetaLinksDB; metabolite binding; score 382
- 2-Arachidonyl Glycerol ether: listed by MetaLinksDB; metabolite binding; score 205
- 5-HT (made or released through TPH1+SLC18A1): listed by CellPhoneDB v5; Signaling by Serotonin; ligand-receptor
- 5-HT (made or released through TPH1+SLC18A2): listed by CellPhoneDB v5; Signaling by Serotonin; ligand-receptor
- 5-HT (made or released through TPH1+SLC6A4): listed by CellPhoneDB v5; Signaling by Serotonin; ligand-receptor
- 5-HT (made or released through TPH2+SLC18A1): listed by CellPhoneDB v5; Signaling by Serotonin; ligand-receptor
- 5-HT (made or released through TPH2+SLC18A2): listed by CellPhoneDB v5; Signaling by Serotonin; ligand-receptor
- 5-HT (made or released through TPH2+SLC6A4): listed by CellPhoneDB v5; Signaling by Serotonin; ligand-receptor
- 5-HT-DOPA (made or released through DDC): listed by CellChatDB v2; SerotoninDopamin signalling; non-protein signaling
- 5HT (made or released through TPH1+TPH2+DDC+SLC18A1+SLC18A2): listed by NeuronChatDB; Neurotransmitter
- AGT (Angiotensinogen): listed by NicheNet v1; predicted
- ANXA1 (Annexin A1): listed by NicheNet v1; predicted
- APLN (Apelin): listed by NicheNet v1; predicted
- APP (Amyloid-beta precursor protein): listed by NicheNet v1; predicted
- Acetaldehyde: listed by MetaLinksDB; metabolite binding; score 322
- Acetylcholine: listed by MetaLinksDB; metabolite activation; score 932
- Adenosine: listed by MetaLinksDB; metabolite binding; score 921
- Alfentanil: listed by MetaLinksDB; metabolite binding; score 273
- Amitriptyline: listed by MetaLinksDB; metabolite binding; score 370
- Amoxapine: listed by MetaLinksDB; metabolite binding; score 320
- Amphetamine: listed by MetaLinksDB; metabolite binding; score 420
- Anandamide: listed by MetaLinksDB; metabolite binding; score 211
- C3 (Complement C3): listed by NicheNet v1; predicted
- C5 (Complement C5): listed by NicheNet v1; predicted
- CCL19 (C-C motif chemokine 19): listed by NicheNet v1; predicted
- CCL20 (C-C motif chemokine 20): listed by NicheNet v1; predicted
- CCL21 (C-C motif chemokine 21): listed by NicheNet v1; predicted
- CCL25 (C-C motif chemokine 25): listed by NicheNet v1; predicted
- CCL27 (C-C motif chemokine 27): listed by NicheNet v1; predicted
- CCL28 (C-C motif chemokine 28): listed by NicheNet v1; predicted
- CCL5 (C-C motif chemokine 5): listed by NicheNet v1; predicted
- CORT (Cortistatin): listed by NicheNet v1; predicted
- CXCL10 (C-X-C motif chemokine 10): listed by NicheNet v1; predicted
- CXCL11 (C-X-C motif chemokine 11): listed by NicheNet v1; predicted
- CXCL12 (Stromal cell-derived factor 1): listed by NicheNet v1; predicted
- CXCL13 (C-X-C motif chemokine 13): listed by NicheNet v1; predicted
- CXCL16 (C-X-C motif chemokine 16): listed by NicheNet v1; predicted
- CXCL2 (C-X-C motif chemokine 2): listed by NicheNet v1; predicted
- CXCL3 (C-X-C motif chemokine 3): listed by NicheNet v1; predicted
- CXCL5 (C-X-C motif chemokine 5): listed by NicheNet v1; predicted
- CXCL6 (C-X-C motif chemokine 6): listed by NicheNet v1; predicted
- CXCL9 (C-X-C motif chemokine 9): listed by NicheNet v1; predicted
- Carvedilol: listed by MetaLinksDB; metabolite binding; score 274
- Chlorpromazine: listed by MetaLinksDB; metabolite binding; score 389
- Ciprofloxacin: listed by MetaLinksDB; metabolite binding; score 282
- Clenbuterol: listed by MetaLinksDB; metabolite binding; score 276
- Cyclohexylamine: listed by MetaLinksDB; metabolite binding; score 361
- D-Mannose: listed by MetaLinksDB; metabolite binding; score 322
- Desipramine: listed by MetaLinksDB; metabolite binding; score 350
- Dopamine: listed by MetaLinksDB; metabolite activation; metabolite binding; score 953
- GAL (Galanin peptides): listed by NicheNet v1; predicted
- Glycine: listed by MetaLinksDB; metabolite binding; score 336
- HEBP1 (Heme-binding protein 1): listed by NicheNet v1; predicted
- Histamine: listed by MetaLinksDB; metabolite binding; score 945; metabolite activation
- INSL5 (Insulin-like peptide INSL5): listed by NicheNet v1; predicted
- KNG1 (Kininogen-1): listed by NicheNet v1; predicted
- MG(0:0/20:4(5Z,8Z,11Z,14Z)/0:0): listed by MetaLinksDB; metabolite binding; score 910
- NMS (Neuromedin-S): listed by NicheNet v1; predicted
- NMU (Neuromedin-U): listed by NicheNet v1; predicted
- NPB (Neuropeptide B): listed by NicheNet v1; predicted
- NPW (Neuropeptide W): listed by NicheNet v1; predicted
- NPY (Pro-neuropeptide Y): listed by NicheNet v1; predicted
- Norepinephrine: listed by MetaLinksDB; metabolite binding; score 934
- Nortriptyline: listed by MetaLinksDB; metabolite binding; score 344
- Oxymetazoline: listed by MetaLinksDB; metabolite binding; score 668
- PA(16:0/16:0): listed by MetaLinksDB; metabolite binding; score 322
- PDYN (Proenkephalin-B): listed by NicheNet v1; predicted
- PE(16:0/16:0): listed by MetaLinksDB; metabolite binding; score 322
- PENK (Proenkephalin-A): listed by NicheNet v1; predicted
- PF4 (Platelet factor 4): listed by NicheNet v1; predicted
- PMCH (Pro-MCH): listed by NicheNet v1; predicted
- PNOC (Prepronociceptin): listed by NicheNet v1; predicted
- POMC (Pro-opiomelanocortin): listed by NicheNet v1; predicted
- PPBP (Platelet basic protein): listed by NicheNet v1; predicted
- PPY (Pancreatic polypeptide prohormone): listed by NicheNet v1; predicted
- PYY (Peptide YY): listed by NicheNet v1; predicted
- Palmitic acid: listed by MetaLinksDB; metabolite binding; score 467; metabolite activation
- Polyoxyethylene 40 monostearate: listed by MetaLinksDB; metabolite binding; score 287
- Prazosin: listed by MetaLinksDB; metabolite binding; score 366
- Prostaglandin E1: listed by MetaLinksDB; metabolite binding; score 271
- Prostaglandin E2: listed by MetaLinksDB; metabolite binding; score 928
- RLN3 (Relaxin-3): listed by NicheNet v1; predicted
- Retinal: listed by MetaLinksDB; metabolite binding; score 322
- SAA1 (Serum amyloid A-1 protein): listed by NicheNet v1; predicted
- SLC18A1+TPH1: listed by OmniPath ligrecextra; PMID 23328530
- SLC18A1+TPH2: listed by OmniPath ligrecextra; PMID 23328530
- SLC18A2+TPH1: listed by OmniPath ligrecextra; PMID 23328530
- SLC18A2+TPH2: listed by OmniPath ligrecextra; PMID 23328530
- SLC6A4+TPH1: listed by OmniPath ligrecextra; PMID 23328530
- SLC6A4+TPH2: listed by OmniPath ligrecextra; PMID 23328530
- SST (Somatostatin): listed by NicheNet v1; predicted
- SerotoninDopamin (made or released through DDC): listed by CellPhoneDB v5; Signaling by Serotonin/Dopamine; ligand-receptor
- TPH1+SLC18A1: listed by CellChatDB v2; 5-HT signalling; non-protein signaling; PMID 23328530
- TPH1+SLC18A2: listed by CellChatDB v2; 5-HT signalling; non-protein signaling; PMID 23328530
- TPH1+SLC6A4: listed by CellChatDB v2; 5-HT signalling; non-protein signaling; PMID 23328530
- TPH2+SLC18A1: listed by CellChatDB v2; 5-HT signalling; non-protein signaling; PMID 23328530
- TPH2+SLC18A2: listed by CellChatDB v2; 5-HT signalling; non-protein signaling; PMID 23328530
- TPH2+SLC6A4: listed by CellChatDB v2; 5-HT signalling; non-protein signaling; PMID 23328530
- Tamsulosin: listed by MetaLinksDB; metabolite binding; score 325
- Thioproperazine: listed by MetaLinksDB; metabolite binding; score 275
- Thymidine: listed by MetaLinksDB; metabolite binding; score 205
- Trazodone: listed by MetaLinksDB; metabolite binding; score 209
- Trehalose: listed by MetaLinksDB; metabolite binding; score 322
- Valsartan: listed by MetaLinksDB; metabolite binding; score 417; metabolite activation
- beta-Ionone: listed by MetaLinksDB; metabolite binding; score 322

Receptor: HTR1F
Protein name: 5-hydroxytryptamine receptor 1F